4-methylimidazole
Homo sapiens, Comparative Toxicogenomics Database, MeSH C023439

Interactions in context:
- 4-methylimidazole inhibits the reaction [CYP2C9 protein affects the metabolism of Diclofenac] (PMID 16081671)
